ZNF74 (zinc finger protein 74)
Signalling relations curated in SPIKE. Organism: Homo sapiens.

Upstream: MYC activates (+) ZNF74 by transcription regulation. MYC putative target genes [Zeller 2006, PMID 17093053]
Interacts with: TRIM28 [PMID 12684500]